Nigakilactone N
KEGG compound C17036

Properties
* Formula: C21H30O7
* Exact mass: 394.1992
* Mol weight: 394.46

Classification
* Phytochemical compounds > Terpenoids > Triterpenoids (C30) > Dammarenes

Cross-references
* PubChem: 96023515
* ChEBI: 80878
* J-GLOBAL: J34.268H
